RHEA:56840: 5-aminosalicylate 1,2-dioxygenase

Enzyme classification: EC 1.13.11.86, 5-aminosalicylate 1,2-dioxygenase
Equation: 5-amino-2-hydroxybenzoate + O2 = (2Z,4E)-4-amino-6-oxohepta-2,4-dienedioate + H(+)
Left side:
- 5-amino-2-hydroxybenzoate [mesalaminate(1−)]: CHEBI:20551; formula C7H6NO3, charge -1; SMILES Nc1ccc(O)c(C(=O)[O-])c1
- O2 [dioxygen]: CHEBI:15379; formula O2, charge 0; SMILES O=O
Right side:
- (2Z,4E)-4-amino-6-oxohepta-2,4-dienedioate: CHEBI:141047; formula C7H5NO5, charge -2; SMILES NC(/C=C\C(=O)[O-])=C/C(=O)C(=O)[O-]
- H(+) [hydron]: CHEBI:15378; formula H, charge 1; SMILES [H+]
Reaction SMILES (left to right): NC1=CC(C(=O)[O-])=C(O)C=C1.O=O>>NC(/C=C\C(=O)[O-])=C/C(=O)C(=O)[O-].[H+]
Status: approved, chemically balanced.
Cross-references: MetaCyc RXN-19523

Enzymes curated in Swiss-Prot (1 proteins, 1 organisms):
- Comamonas sp: mabB, 5-aminosalicylate 1,2-dioxygenase (A0A1V0ELS9; physiological direction left-to-right; experimental; PMID:29038259)

Literature: PMID:29038259, PMID:1554350
